MNXR145810: NTRARz

Reaction: nitrite (MNXM107) + trdox (MNXM729079) + H2O (WATER) = H(+) (MNXM1) + nitrate (MNXM732398) + Thioredoxin (MNXM741334)
Mass and charge balanced.

The same reaction in each source database:
- ModelSEED rxn10966 (NTRARz; nitratereductase-NADPH-TRDRD): H+ + Nitrate + trdrd = H2O + Nitrite + trdox
